Candidate Homo sapiens genes, from OCR of the figure and alias matching: RAF1, IL1B, CARD9, NLRP3, MALT1, 108348016, RELB, TNF, EGR3, EGR2, MT-CO2

Caption: Following binding to agonist ligands, Dectin-1 recruits Syk through a phospho-tyrosine in the hemITAM motif. Syk induces production of ROS that acts as microbicidal agent and contributes to the activation of the NALP3 inflammasome, leading to processing of pro-IL-1β. Syk also leads to activation of NF-κB at different levels. First, Syk recruits CARD9/Bcl-10 to activate the canonical p65/p50 pathway and Malt-1, which activates c-Rel in human DC. Independent of CARD9, Syk also leads to activation of NIK and the non-canonical RelB pathway. Finally, Dectin-1 engagement also leads to Syk-independent activation of Raf-1, which results in acetylation of p65/p50 and modulation of NF-κB activity in part through inhibition of the RelB module. Syk also activates the p38, ERK and JNK cascades, as well as NFAT, which regulate gene transcription in cooperation with NF-κB.
Paper: Signaling by myeloid C-type lectin receptors in immunity and homeostasis. David Sancho, et al. Annu Rev Immunol. ;30:491-529. PMC4480235, F2
Pathway figure: Signaling by myeloid C-type lectin receptors in immunity and homeostasis
